Organism: Homo sapiens

Regulation collected from pathway and interaction resources:
- AR (Androgen receptor) regulates transcription of [this gene product] [HTRIdb; PMID 20610535]
- FOXP3 (Forkhead box protein P3) regulates transcription of [this gene product] [HTRIdb; PMID 20554955]
- Small molecules without a cited paper, each acts on [this gene product]: 60953 [CancerDrugsDB]
- Binding partners, no direction known: ESR1 [BioGRID, HINT, HPRD; PMID 11971969, 9259327]; GABARAP [SPIKE; PMID 20562859]; GABARAPL1 [IntAct, SPIKE; PMID 20562859]; GABARAPL2 [SPIKE; PMID 20562859]

Intercellular roles and location: intracellular

Target: NCOA7
Identifier: Q8NI08
Protein name: Nuclear receptor coactivator 7